Clusianose
KEGG compound C08254

[Properties]
  Formula: C12H24O11
  Exact mass: 344.1319
  Mol weight: 344.31

[Cross-references]
  CAS: 24570-20-5
  PubChem: 10453
  ChEBI: 3767
  KNApSAcK: C00001159
  J-GLOBAL: J2.765.470C
